perfluorotetradecanoic acid
Rattus norvegicus, Comparative Toxicogenomics Database, MeSH C000720111

Perfluorotetradecanoic acid results in decreased expression of protein:
- Becn1, Map1lc3b, Ppargc1a, Sirt1, Sqstm1, Star (PMID 37269911)
- Cyp11a1, Cyp17a1, Hsd17b3, Hsd3b1, Insl3 (PMID 34736952)
- Cyp11b2, Sod1, Sod2 (PMID 38205621)

Perfluorotetradecanoic acid results in decreased expression of mRNA:
- Cyp11a1, Cyp17a1, Hsd11b1, Hsd17b3, Hsd3b1, Insl3 (PMID 34736952)
- Ldlr, Ndufa1, Ndufs6, Star (PMID 37269911)
- Cyp11b2, Sod1, Sod2 (PMID 38205621)

Perfluorotetradecanoic acid results in increased expression of mRNA:
- Cyp11b1, Cyp21a1, Hsd11b1, Mc2r, Scarb1, Star (PMID 38205621)
- Alox15, Map2k3 (PMID 37269911)

Perfluorotetradecanoic acid results in increased expression of protein:
- Cyp11b1, Hsd11b1, Mc2r, Scarb1, Star (PMID 38205621)
- Alox15, Map2k3 (PMID 37269911)

Perfluorotetradecanoic acid results in increased phosphorylation of protein:
- Akt1 (PMID 38205621)
- Mtor (PMID 37269911)

Perfluorotetradecanoic acid results in decreased activity of protein:
- Srd5a1 (PMID 38574835)

Effects on cell and tissue processes:
- perfluorotetradecanoic acid results in decreased activation of protein kinase B activity, in Leydig Cells (PMID 34736952)
- ferrostatin-1 inhibits the reaction [[perfluorotetradecanoic acid affects androgen metabolic process] which results in decreased abundance of Androgens], in Leydig Cells (PMID 37269911)
- perfluorotetradecanoic acid affects androgen metabolic process, in Leydig Cells (PMID 37269911)
- [perfluorotetradecanoic acid affects androgen metabolic process] which results in decreased abundance of Androgens, in Leydig Cells (PMID 37269911)
- perfluorotetradecanoic acid results in decreased cell population proliferation, in Leydig Cells (PMID 37269911)
- [perfluorotetradecanoic acid results in decreased cell population proliferation] which results in decreased expression of CYP11A1 protein, in Leydig Cells (PMID 37269911)
- perfluorotetradecanoic acid results in decreased epithelial cell maturation, in Leydig Cells (PMID 34736952)
- perfluorotetradecanoic acid results in increased negative regulation of ERK1 and ERK2 cascade, in Leydig Cells (PMID 34736952)
- perfluorotetradecanoic acid affects steroid metabolic process, in Serum (PMID 38205621)
- [perfluorotetradecanoic acid affects steroid metabolic process] which results in decreased abundance of Aldosterone, in Serum (PMID 38205621)
- [perfluorotetradecanoic acid affects steroid metabolic process] which results in increased abundance of Corticosterone, in Serum (PMID 38205621)
- perfluorotetradecanoic acid affects testosterone biosynthetic process, in Serum (PMID 37269911)
- [perfluorotetradecanoic acid affects testosterone biosynthetic process] which results in decreased abundance of Testosterone, in Serum (PMID 37269911)
- perfluorotetradecanoic acid results in decreased testosterone secretion, in Leydig Cells (PMID 34736952)
